MNXR196687: reaction in the MetaNetX namespace

Reaction: 3-oxooctanoyl-CoA (MNXM1093448) + (E)-4-coumaroyl-CoA (MNXM1363816) + H2O (WATER) = 1-(4-Hydroxyphenyl)-1-decene-3,5-dione (MNXM1372204) + CO2 (MNXM13) + 2 CoA (MNXM727276)
Mass and charge balanced.
Compounds:
- 3-oxooctanoyl-CoA (MNXM1093448; chebi:62619), C29H44N7O18P3S, charge -4, SMILES CCCCCC(=O)CC(=O)SCCNC(=O)CCNC(=O)[C@H](O)C(C)(C)COP(=O)([O-])OP(=O)([O-])OC[C@H]1O[C@@H](N2C=NC3=C2N=CN=C3N)[C@H](O)[C@@H]1OP(=O)([O-])[O-]
- (E)-4-coumaroyl-CoA (MNXM1363816; chebi:85008), C30H38N7O18P3S, charge -4, SMILES CC(C)(COP(=O)([O-])OP(=O)([O-])OC[C@H]1O[C@@H](N2C=NC3=C2N=CN=C3N)[C@H](O)[C@@H]1OP(=O)([O-])[O-])[C@@H](O)C(=O)NCCC(=O)NCCSC(=O)/C=C/C1=CC=C(O)C=C1
- H2O (WATER; mnx:WATER), H2O, charge 0, SMILES [H]O[H]
- 1-(4-Hydroxyphenyl)-1-decene-3,5-dione (MNXM1372204; chebi:81309), C16H20O3, charge 0, SMILES CCCCC/C(O)=C/C(=O)/C=C/C1=CC=C(O)C=C1
- CO2 (MNXM13; chebi:16526), CO2, charge 0, SMILES O=C=O
- CoA (MNXM727276; chebi:57287), C21H32N7O16P3S, charge -4, SMILES CC(C)(COP(=O)([O-])OP(=O)([O-])OC[C@H]1O[C@@H](N2C=NC3=C2N=CN=C3N)[C@H](O)[C@@H]1OP(=O)([O-])[O-])[C@@H](O)C(=O)NCCC(=O)NCCS
EC numbers: 2.3.1

The same reaction in each source database:
- MetaCyc RXN-12668: (E)-4-coumaroyl-CoA + 3-oxooctanoyl-CoA + H2O => 1-(4-hydroxyphenyl)-1-decene-3,5-dione + 2 coenzyme A + CO2
